EC 2.8.3.16: formyl-CoA transferase

Other names: formyl-CoA oxalate CoA-transferase; formyl-coenzyme A transferase
Class: Transferases (EC 2.-.-.-) > Transferring sulfur-containing groups (EC 2.8.-.-) > CoA-transferases (EC 2.8.3.-)
Reaction catalysed:
- formyl-CoA + oxalate = oxalyl-CoA + formate
Rhea reactions: formyl-CoA + oxalate = oxalyl-CoA + formate (RHEA:16545); formyl-CoA + succinate = succinyl-CoA + formate (RHEA:71735)
Comments:
- The enzyme from Oxalobacter formigenes can also catalyze the transfer of CoA from formyl-CoA to succinate.
Pathways recorded on its proteins:
- Metabolic intermediate degradation; oxalate degradation; CO(2) and formate from oxalate (40)

Swiss-Prot proteins (40 in 40 organisms):
- Afipia carboxidovorans (strain ATCC 49405 / DSM 1227 / KCTC 32145 / OM5) (Oligotropha carboxidovorans): frc (B6JE29)
- Bradyrhizobium diazoefficiens (strain JCM 10833 / BCRC 13528 / IAM 13628 / NBRC 14792 / USDA 110): frc (Q89QH2)
- Bradyrhizobium sp. (strain BTAi1 / ATCC BAA-1182): frc (A5EGD7)
- Bradyrhizobium sp. (strain ORS 278): frc (A4YXN2)
- Escherichia coli (strain 55989 / EAEC): frc (B7LBS7)
- Escherichia coli (strain ATCC 8739 / DSM 1576 / NBRC 3972 / NCIMB 8545 / WDCM 00012 / Crooks): frc (B1IX88)
- Escherichia coli (strain K12 / DH10B): frc (B1X9P6)
- Escherichia coli (strain K12 / MC4100 / BW2952): frc (C4ZVR1)
- Escherichia coli (strain K12): frc (P69902)
- Escherichia coli (strain SE11): frc (B6I6S5)
- Escherichia coli (strain SMS-3-5 / SECEC): frc (B1LMH0)
- Escherichia coli (strain UTI89 / UPEC): frc (Q1R8Z2)
- Escherichia coli O127:H6 (strain E2348/69 / EPEC): frc (B7UG84)
- Escherichia coli O139:H28 (strain E24377A / ETEC): frc (A7ZPI2)
- Escherichia coli O157:H7: frc (Q8XBR7)
- Escherichia coli O157:H7 (strain EC4115 / EHEC): frc (B5YYX4)
- Escherichia coli O17:K52:H18 (strain UMN026 / ExPEC): frc (B7N5X4)
- Escherichia coli O1:K1 / APEC: frc (A1ADQ1)
- Escherichia coli O45:K1 (strain S88 / ExPEC): frc (B7MH34)
- Escherichia coli O6:H1 (strain CFT073 / ATCC 700928 / UPEC): frc (Q8FFE8)
- Escherichia coli O6:K15:H31 (strain 536 / UPEC): frc (Q0TF87)
- Escherichia coli O7:K1 (strain IAI39 / ExPEC): frc (B7NPQ8)
- Escherichia coli O8 (strain IAI1): frc (B7M6P3)
- Escherichia coli O81 (strain ED1a): frc (B7MY33)
- Escherichia coli O9:H4 (strain HS): frc (A8A2M8)
- Oxalobacter formigenes: frc (O06644)
- Rhodopseudomonas palustris (strain ATCC BAA-98 / CGA009): frc (Q6N8F8)
- Rhodopseudomonas palustris (strain BisA53): frc (Q07Q82)
- Rhodopseudomonas palustris (strain BisB18): frc (Q217M3)
- Rhodopseudomonas palustris (strain BisB5): frc (Q139H7)
- Rhodopseudomonas palustris (strain HaA2): frc (Q2IUI7)
- Rhodopseudomonas palustris (strain TIE-1): frc (B3QBS6)
- Shigella boydii serotype 18 (strain CDC 3083-94 / BS512): frc (B2TWX3)
- Shigella boydii serotype 4 (strain Sb227): frc (Q31Y97)
- Shigella dysenteriae serotype 1 (strain Sd197): frc (Q32DG9)
- Shigella flexneri: frc (P69903)
- Shigella flexneri serotype 5b (strain 8401): frc (Q0T2C3)
- Shigella sonnei (strain Ss046): frc (Q3YZF6)
- Streptomyces avermitilis (strain ATCC 31267 / DSM 46492 / JCM 5070 / NBRC 14893 / NCIMB 12804 / NRRL 8165 / MA-4680): frc (Q82M40)
- Streptomyces coelicolor (strain ATCC BAA-471 / A3(2) / M145): frc (O87838)
